Curated chemical-gene interactions, Comparative Toxicogenomics Database (part 1 of 3)
Organism: Homo sapiens

The compound affects the expression of mRNA:
- ADM, ADRM1, AKAP17A, AKR1C3, ATF4, ATP2A2, B4GALT5, BAG3, BCAP31, BCL2L13, BCL6, BNIP3, C5orf15, CASP4, CCN1, CCT2, CCT7, CD2BP2, CD44, CDKN1A, CEBPB, CLU, COL4A1, CSRNP1, CTSB, CWC27, CXCL1, CXCL8, CYP51A1, DAGLB, DAP3, DAPK3, DCTN6, DDIT3, DEDD2, DFFA, DLC1, DNAJA1, DNAJA2, DNAJA4, DNAJB1, DNAJB11, DNAJB2, DNAJB4, DNAJB9, DNAJC7, DUSP1, ERBIN, ERP29, ERP44, FAF1, FCGRT, FERMT2, FKBP4, FLRT2, FN1, FTH1, GADD45A, GADD45B, GNE, HERPUD1, HLA-C, HMOX1, HPSE, HSP90AA1, HSP90AB1, HSPA1A, HSPA1B, HSPA4L, HSPA8, HSPB1, HSPD1, HSPE1, IER3, IFITM3, IL11, INHBA, ITGB3BP, LAMA5, LOXL2, LTA4H, LY96, MFGE8, MGST1, MICA, MICB, MIF, MKLN1, NDUFA13, NFIL3, NFKB1, NFKBIZ, NQO1, OSBP, PCDH1, PDLIM1, PFDN6, PMAIP1, PPP1R15A, PSMB2, PSMB3, PSMB4, PSMB6, PSMB7, PSMD14, PTGR1, PXDN, RAC1, RHOA, RND3, RTN4, SELENOS, SH3GLB1, SIL1, SIRPA, SOD1, SPHK1, SQSTM1, TAX1BP1, TCP1, TNFRSF10B, TP53BP2, TPP1, TPST1, TRIB3, TSC22D3, TSG101, UBAP1, UBE2L3, UBR4, ULBP2, UPF2, USP1, USP14, USP22, USPL1, XBP1, YARS1 (PMID 17655762)

The compound results in decreased activity of protein:
- TLR2, TLR4 (PMID 26861016)

The compound results in increased expression of protein:
- HMOX1 (PMID 17655762)

The compound results in increased activity of protein:
- HSF1 (PMID 34170685)

Interactions in context:
- the compound promotes the reaction [Particulate Matter affects the expression of ADM mRNA] (PMID 17655762)
- the compound promotes the reaction [Vehicle Emissions affects the expression of ADM mRNA] (PMID 17655762)
- Particulate Matter promotes the reaction [the compound affects the expression of ADM mRNA] (PMID 17655762)
- Vehicle Emissions promotes the reaction [the compound affects the expression of ADM mRNA] (PMID 17655762)
- the compound promotes the reaction [Particulate Matter affects the expression of ADRM1 mRNA] (PMID 17655762)
- the compound promotes the reaction [Vehicle Emissions affects the expression of ADRM1 mRNA] (PMID 17655762)
- Particulate Matter promotes the reaction [the compound affects the expression of ADRM1 mRNA] (PMID 17655762)
- Vehicle Emissions promotes the reaction [the compound affects the expression of ADRM1 mRNA] (PMID 17655762)
- the compound promotes the reaction [Particulate Matter affects the expression of AKAP17A mRNA] (PMID 17655762)
- the compound promotes the reaction [Vehicle Emissions affects the expression of AKAP17A mRNA] (PMID 17655762)
- Particulate Matter promotes the reaction [the compound affects the expression of AKAP17A mRNA] (PMID 17655762)
- Vehicle Emissions promotes the reaction [the compound affects the expression of AKAP17A mRNA] (PMID 17655762)
- the compound promotes the reaction [Particulate Matter affects the expression of AKR1C3 mRNA] (PMID 17655762)
- the compound promotes the reaction [Vehicle Emissions affects the expression of AKR1C3 mRNA] (PMID 17655762)
- Particulate Matter promotes the reaction [the compound affects the expression of AKR1C3 mRNA] (PMID 17655762)
- Vehicle Emissions promotes the reaction [the compound affects the expression of AKR1C3 mRNA] (PMID 17655762)
- the compound promotes the reaction [Particulate Matter affects the expression of ATF4 mRNA] (PMID 17655762)
- the compound promotes the reaction [Vehicle Emissions affects the expression of ATF4 mRNA] (PMID 17655762)
- Particulate Matter promotes the reaction [the compound affects the expression of ATF4 mRNA] (PMID 17655762)
- Vehicle Emissions promotes the reaction [the compound affects the expression of ATF4 mRNA] (PMID 17655762)
- the compound promotes the reaction [Particulate Matter affects the expression of ATP2A2 mRNA] (PMID 17655762)
- the compound promotes the reaction [Vehicle Emissions affects the expression of ATP2A2 mRNA] (PMID 17655762)
- Particulate Matter promotes the reaction [the compound affects the expression of ATP2A2 mRNA] (PMID 17655762)
- Vehicle Emissions promotes the reaction [the compound affects the expression of ATP2A2 mRNA] (PMID 17655762)
- the compound promotes the reaction [Particulate Matter affects the expression of B4GALT5 mRNA] (PMID 17655762)
- the compound promotes the reaction [Vehicle Emissions affects the expression of B4GALT5 mRNA] (PMID 17655762)
- Particulate Matter promotes the reaction [the compound affects the expression of B4GALT5 mRNA] (PMID 17655762)
- Vehicle Emissions promotes the reaction [the compound affects the expression of B4GALT5 mRNA] (PMID 17655762)
- the compound promotes the reaction [Particulate Matter affects the expression of BAG3 mRNA] (PMID 17655762)
- the compound promotes the reaction [Vehicle Emissions affects the expression of BAG3 mRNA] (PMID 17655762)
- Particulate Matter promotes the reaction [the compound affects the expression of BAG3 mRNA] (PMID 17655762)
- Vehicle Emissions promotes the reaction [the compound affects the expression of BAG3 mRNA] (PMID 17655762)
- the compound promotes the reaction [Particulate Matter affects the expression of BCAP31 mRNA] (PMID 17655762)
- the compound promotes the reaction [Vehicle Emissions affects the expression of BCAP31 mRNA] (PMID 17655762)
- Particulate Matter promotes the reaction [the compound affects the expression of BCAP31 mRNA] (PMID 17655762)
- Vehicle Emissions promotes the reaction [the compound affects the expression of BCAP31 mRNA] (PMID 17655762)
- the compound promotes the reaction [Particulate Matter affects the expression of BCL2L13 mRNA] (PMID 17655762)
- the compound promotes the reaction [Vehicle Emissions affects the expression of BCL2L13 mRNA] (PMID 17655762)
- Particulate Matter promotes the reaction [the compound affects the expression of BCL2L13 mRNA] (PMID 17655762)
- Vehicle Emissions promotes the reaction [the compound affects the expression of BCL2L13 mRNA] (PMID 17655762)
- the compound promotes the reaction [Particulate Matter affects the expression of BCL6 mRNA] (PMID 17655762)
- the compound promotes the reaction [Vehicle Emissions affects the expression of BCL6 mRNA] (PMID 17655762)
- Particulate Matter promotes the reaction [the compound affects the expression of BCL6 mRNA] (PMID 17655762)
- Vehicle Emissions promotes the reaction [the compound affects the expression of BCL6 mRNA] (PMID 17655762)
- the compound promotes the reaction [Particulate Matter affects the expression of BNIP3 mRNA] (PMID 17655762)
- the compound promotes the reaction [Vehicle Emissions affects the expression of BNIP3 mRNA] (PMID 17655762)
- Particulate Matter promotes the reaction [the compound affects the expression of BNIP3 mRNA] (PMID 17655762)
- Vehicle Emissions promotes the reaction [the compound affects the expression of BNIP3 mRNA] (PMID 17655762)
- the compound promotes the reaction [Particulate Matter affects the expression of C5ORF15 mRNA] (PMID 17655762)
- the compound promotes the reaction [Vehicle Emissions affects the expression of C5ORF15 mRNA] (PMID 17655762)
- Particulate Matter promotes the reaction [the compound affects the expression of C5ORF15 mRNA] (PMID 17655762)
- Vehicle Emissions promotes the reaction [the compound affects the expression of C5ORF15 mRNA] (PMID 17655762)
- the compound promotes the reaction [Particulate Matter affects the expression of CASP4 mRNA] (PMID 17655762)
- the compound promotes the reaction [Vehicle Emissions affects the expression of CASP4 mRNA] (PMID 17655762)
- Particulate Matter promotes the reaction [the compound affects the expression of CASP4 mRNA] (PMID 17655762)
- Vehicle Emissions promotes the reaction [the compound affects the expression of CASP4 mRNA] (PMID 17655762)
- the compound promotes the reaction [Particulate Matter affects the expression of CCN1 mRNA] (PMID 17655762)
- the compound promotes the reaction [Vehicle Emissions affects the expression of CCN1 mRNA] (PMID 17655762)
- Particulate Matter promotes the reaction [the compound affects the expression of CCN1 mRNA] (PMID 17655762)
- Vehicle Emissions promotes the reaction [the compound affects the expression of CCN1 mRNA] (PMID 17655762)
- the compound promotes the reaction [Particulate Matter affects the expression of CCT2 mRNA] (PMID 17655762)
- the compound promotes the reaction [Vehicle Emissions affects the expression of CCT2 mRNA] (PMID 17655762)
- Particulate Matter promotes the reaction [the compound affects the expression of CCT2 mRNA] (PMID 17655762)
- Vehicle Emissions promotes the reaction [the compound affects the expression of CCT2 mRNA] (PMID 17655762)
- the compound promotes the reaction [Particulate Matter affects the expression of CCT7 mRNA] (PMID 17655762)
- the compound promotes the reaction [Vehicle Emissions affects the expression of CCT7 mRNA] (PMID 17655762)
- Particulate Matter promotes the reaction [the compound affects the expression of CCT7 mRNA] (PMID 17655762)
- Vehicle Emissions promotes the reaction [the compound affects the expression of CCT7 mRNA] (PMID 17655762)
- the compound promotes the reaction [Particulate Matter affects the expression of CD2BP2 mRNA] (PMID 17655762)
- the compound promotes the reaction [Vehicle Emissions affects the expression of CD2BP2 mRNA] (PMID 17655762)
- Particulate Matter promotes the reaction [the compound affects the expression of CD2BP2 mRNA] (PMID 17655762)
- Vehicle Emissions promotes the reaction [the compound affects the expression of CD2BP2 mRNA] (PMID 17655762)
- the compound promotes the reaction [Particulate Matter affects the expression of CD44 mRNA] (PMID 17655762)
- the compound promotes the reaction [Vehicle Emissions affects the expression of CD44 mRNA] (PMID 17655762)
- Particulate Matter promotes the reaction [the compound affects the expression of CD44 mRNA] (PMID 17655762)
- Vehicle Emissions promotes the reaction [the compound affects the expression of CD44 mRNA] (PMID 17655762)
- the compound promotes the reaction [Particulate Matter affects the expression of CDKN1A mRNA] (PMID 17655762)
- the compound promotes the reaction [Vehicle Emissions affects the expression of CDKN1A mRNA] (PMID 17655762)
- Particulate Matter promotes the reaction [the compound affects the expression of CDKN1A mRNA] (PMID 17655762)
- Vehicle Emissions promotes the reaction [the compound affects the expression of CDKN1A mRNA] (PMID 17655762)
- the compound promotes the reaction [Particulate Matter affects the expression of CEBPB mRNA] (PMID 17655762)
- the compound promotes the reaction [Vehicle Emissions affects the expression of CEBPB mRNA] (PMID 17655762)
- Particulate Matter promotes the reaction [the compound affects the expression of CEBPB mRNA] (PMID 17655762)
- Vehicle Emissions promotes the reaction [the compound affects the expression of CEBPB mRNA] (PMID 17655762)
- the compound promotes the reaction [Particulate Matter affects the expression of CLU mRNA] (PMID 17655762)
- the compound promotes the reaction [Vehicle Emissions affects the expression of CLU mRNA] (PMID 17655762)
- Particulate Matter promotes the reaction [the compound affects the expression of CLU mRNA] (PMID 17655762)
- Vehicle Emissions promotes the reaction [the compound affects the expression of CLU mRNA] (PMID 17655762)
- the compound promotes the reaction [Particulate Matter affects the expression of COL4A1 mRNA] (PMID 17655762)
- the compound promotes the reaction [Vehicle Emissions affects the expression of COL4A1 mRNA] (PMID 17655762)
- Particulate Matter promotes the reaction [the compound affects the expression of COL4A1 mRNA] (PMID 17655762)
- Vehicle Emissions promotes the reaction [the compound affects the expression of COL4A1 mRNA] (PMID 17655762)
- the compound promotes the reaction [Particulate Matter affects the expression of CSRNP1 mRNA] (PMID 17655762)
- the compound promotes the reaction [Vehicle Emissions affects the expression of CSRNP1 mRNA] (PMID 17655762)
- Particulate Matter promotes the reaction [the compound affects the expression of CSRNP1 mRNA] (PMID 17655762)
- Vehicle Emissions promotes the reaction [the compound affects the expression of CSRNP1 mRNA] (PMID 17655762)
- the compound promotes the reaction [Particulate Matter affects the expression of CTSB mRNA] (PMID 17655762)
- the compound promotes the reaction [Vehicle Emissions affects the expression of CTSB mRNA] (PMID 17655762)
- Particulate Matter promotes the reaction [the compound affects the expression of CTSB mRNA] (PMID 17655762)
- Vehicle Emissions promotes the reaction [the compound affects the expression of CTSB mRNA] (PMID 17655762)
- the compound promotes the reaction [Particulate Matter affects the expression of CWC27 mRNA] (PMID 17655762)
- the compound promotes the reaction [Vehicle Emissions affects the expression of CWC27 mRNA] (PMID 17655762)
- Particulate Matter promotes the reaction [the compound affects the expression of CWC27 mRNA] (PMID 17655762)
- Vehicle Emissions promotes the reaction [the compound affects the expression of CWC27 mRNA] (PMID 17655762)
- the compound promotes the reaction [Particulate Matter affects the expression of CXCL1 mRNA] (PMID 17655762)
- the compound promotes the reaction [Vehicle Emissions affects the expression of CXCL1 mRNA] (PMID 17655762)
- Particulate Matter promotes the reaction [the compound affects the expression of CXCL1 mRNA] (PMID 17655762)
- Vehicle Emissions promotes the reaction [the compound affects the expression of CXCL1 mRNA] (PMID 17655762)
- the compound promotes the reaction [Particulate Matter affects the expression of CXCL8 mRNA] (PMID 17655762)
- the compound promotes the reaction [Vehicle Emissions affects the expression of CXCL8 mRNA] (PMID 17655762)
- Particulate Matter promotes the reaction [the compound affects the expression of CXCL8 mRNA] (PMID 17655762)
- Vehicle Emissions promotes the reaction [the compound affects the expression of CXCL8 mRNA] (PMID 17655762)
- the compound promotes the reaction [Particulate Matter affects the expression of CYP51A1 mRNA] (PMID 17655762)
- the compound promotes the reaction [Vehicle Emissions affects the expression of CYP51A1 mRNA] (PMID 17655762)
- Particulate Matter promotes the reaction [the compound affects the expression of CYP51A1 mRNA] (PMID 17655762)
- Vehicle Emissions promotes the reaction [the compound affects the expression of CYP51A1 mRNA] (PMID 17655762)
- the compound promotes the reaction [Particulate Matter affects the expression of DAGLB mRNA] (PMID 17655762)
- the compound promotes the reaction [Vehicle Emissions affects the expression of DAGLB mRNA] (PMID 17655762)
- Particulate Matter promotes the reaction [the compound affects the expression of DAGLB mRNA] (PMID 17655762)
- Vehicle Emissions promotes the reaction [the compound affects the expression of DAGLB mRNA] (PMID 17655762)
- the compound promotes the reaction [Particulate Matter affects the expression of DAP3 mRNA] (PMID 17655762)
- the compound promotes the reaction [Vehicle Emissions affects the expression of DAP3 mRNA] (PMID 17655762)
- Particulate Matter promotes the reaction [the compound affects the expression of DAP3 mRNA] (PMID 17655762)
- Vehicle Emissions promotes the reaction [the compound affects the expression of DAP3 mRNA] (PMID 17655762)
- the compound promotes the reaction [Particulate Matter affects the expression of DAPK3 mRNA] (PMID 17655762)
- the compound promotes the reaction [Vehicle Emissions affects the expression of DAPK3 mRNA] (PMID 17655762)
- Particulate Matter promotes the reaction [the compound affects the expression of DAPK3 mRNA] (PMID 17655762)
- Vehicle Emissions promotes the reaction [the compound affects the expression of DAPK3 mRNA] (PMID 17655762)
- the compound promotes the reaction [Particulate Matter affects the expression of DCTN6 mRNA] (PMID 17655762)
- the compound promotes the reaction [Vehicle Emissions affects the expression of DCTN6 mRNA] (PMID 17655762)
- Particulate Matter promotes the reaction [the compound affects the expression of DCTN6 mRNA] (PMID 17655762)
- Vehicle Emissions promotes the reaction [the compound affects the expression of DCTN6 mRNA] (PMID 17655762)
- the compound promotes the reaction [Particulate Matter affects the expression of DDIT3 mRNA] (PMID 17655762)
- the compound promotes the reaction [Vehicle Emissions affects the expression of DDIT3 mRNA] (PMID 17655762)
- Particulate Matter promotes the reaction [the compound affects the expression of DDIT3 mRNA] (PMID 17655762)
- Vehicle Emissions promotes the reaction [the compound affects the expression of DDIT3 mRNA] (PMID 17655762)
- the compound promotes the reaction [Particulate Matter affects the expression of DEDD2 mRNA] (PMID 17655762)
- the compound promotes the reaction [Vehicle Emissions affects the expression of DEDD2 mRNA] (PMID 17655762)
- Particulate Matter promotes the reaction [the compound affects the expression of DEDD2 mRNA] (PMID 17655762)
- Vehicle Emissions promotes the reaction [the compound affects the expression of DEDD2 mRNA] (PMID 17655762)
- the compound promotes the reaction [Particulate Matter affects the expression of DFFA mRNA] (PMID 17655762)
- the compound promotes the reaction [Vehicle Emissions affects the expression of DFFA mRNA] (PMID 17655762)
- Particulate Matter promotes the reaction [the compound affects the expression of DFFA mRNA] (PMID 17655762)
- Vehicle Emissions promotes the reaction [the compound affects the expression of DFFA mRNA] (PMID 17655762)
- the compound promotes the reaction [Particulate Matter affects the expression of DLC1 mRNA] (PMID 17655762)
- the compound promotes the reaction [Vehicle Emissions affects the expression of DLC1 mRNA] (PMID 17655762)
- Particulate Matter promotes the reaction [the compound affects the expression of DLC1 mRNA] (PMID 17655762)
- Vehicle Emissions promotes the reaction [the compound affects the expression of DLC1 mRNA] (PMID 17655762)
- the compound promotes the reaction [Particulate Matter affects the expression of DNAJA1 mRNA] (PMID 17655762)
- the compound promotes the reaction [Vehicle Emissions affects the expression of DNAJA1 mRNA] (PMID 17655762)
- Particulate Matter promotes the reaction [the compound affects the expression of DNAJA1 mRNA] (PMID 17655762)
- Vehicle Emissions promotes the reaction [the compound affects the expression of DNAJA1 mRNA] (PMID 17655762)
- the compound promotes the reaction [Particulate Matter affects the expression of DNAJA2 mRNA] (PMID 17655762)
- the compound promotes the reaction [Vehicle Emissions affects the expression of DNAJA2 mRNA] (PMID 17655762)
- Particulate Matter promotes the reaction [the compound affects the expression of DNAJA2 mRNA] (PMID 17655762)
- Vehicle Emissions promotes the reaction [the compound affects the expression of DNAJA2 mRNA] (PMID 17655762)
- the compound promotes the reaction [Particulate Matter affects the expression of DNAJA4 mRNA] (PMID 17655762)
- the compound promotes the reaction [Vehicle Emissions affects the expression of DNAJA4 mRNA] (PMID 17655762)
- Particulate Matter promotes the reaction [the compound affects the expression of DNAJA4 mRNA] (PMID 17655762)
- Vehicle Emissions promotes the reaction [the compound affects the expression of DNAJA4 mRNA] (PMID 17655762)
- the compound promotes the reaction [Particulate Matter affects the expression of DNAJB1 mRNA] (PMID 17655762)
- the compound promotes the reaction [Vehicle Emissions affects the expression of DNAJB1 mRNA] (PMID 17655762)
- Particulate Matter promotes the reaction [the compound affects the expression of DNAJB1 mRNA] (PMID 17655762)
- Vehicle Emissions promotes the reaction [the compound affects the expression of DNAJB1 mRNA] (PMID 17655762)
- the compound promotes the reaction [Particulate Matter affects the expression of DNAJB11 mRNA] (PMID 17655762)
- the compound promotes the reaction [Vehicle Emissions affects the expression of DNAJB11 mRNA] (PMID 17655762)
- Particulate Matter promotes the reaction [the compound affects the expression of DNAJB11 mRNA] (PMID 17655762)
- Vehicle Emissions promotes the reaction [the compound affects the expression of DNAJB11 mRNA] (PMID 17655762)
- the compound promotes the reaction [Particulate Matter affects the expression of DNAJB2 mRNA] (PMID 17655762)
- the compound promotes the reaction [Vehicle Emissions affects the expression of DNAJB2 mRNA] (PMID 17655762)
- Particulate Matter promotes the reaction [the compound affects the expression of DNAJB2 mRNA] (PMID 17655762)
- Vehicle Emissions promotes the reaction [the compound affects the expression of DNAJB2 mRNA] (PMID 17655762)
- the compound promotes the reaction [Particulate Matter affects the expression of DNAJB4 mRNA] (PMID 17655762)
- the compound promotes the reaction [Vehicle Emissions affects the expression of DNAJB4 mRNA] (PMID 17655762)
- Particulate Matter promotes the reaction [the compound affects the expression of DNAJB4 mRNA] (PMID 17655762)
- Vehicle Emissions promotes the reaction [the compound affects the expression of DNAJB4 mRNA] (PMID 17655762)
- the compound promotes the reaction [Particulate Matter affects the expression of DNAJB9 mRNA] (PMID 17655762)
- the compound promotes the reaction [Vehicle Emissions affects the expression of DNAJB9 mRNA] (PMID 17655762)
- Particulate Matter promotes the reaction [the compound affects the expression of DNAJB9 mRNA] (PMID 17655762)

Compound: oxidized-L-alpha-1-palmitoyl-2-arachidonoyl-sn-glycero-3-phosphorylcholine (MeSH C472349)
